Organism: Homo sapiens
Source: PhosphoSitePlus regulatory sites

Modified sites with a known effect (1):
- S420 phosphorylation: SERKDELsDWSLAGE | domain FXMRP1_C_core | function: intracellular localization | PMID 20417602

Protein: FXR1 (FMR1 autosomal homolog 1)
Protein type: RNA-binding; Translation
UniProt: P51114
